EC 2.3.1.184: acyl-homoserine-lactone synthase

Other names: acylhomoserine lactone synthase; acyl homoserine lactone synthase; acyl-homoserinelactone synthase; acyl-homoserine lactone synthase; AHL synthase; AHSL synthase; autoinducer synthase; autoinducer synthesis protein; N-acyl homoserine lactone synthase
Class: Transferases (EC 2.-.-.-) > Acyltransferases (EC 2.3.-.-) > Transferring groups other than amino-acyl groups (EC 2.3.1.-)
Reaction catalysed:
- a fatty acyl-[ACP] + S-adenosyl-L-methionine = an N-acyl-L-homoserine lactone + S-methyl-5'-thioadenosine + holo-[ACP] + H(+)
Rhea reactions: a fatty acyl-[ACP] + S-adenosyl-L-methionine = an N-acyl-L-homoserine lactone + S-methyl-5'-thioadenosine + holo-[ACP] + H(+) (RHEA:10096)
Comments:
- Acyl-homoserine lactones (AHLs) are produced by a number of bacterial species and are used by them to regulate the expression of virulence genes in a process known as quorum-sensing.
- Each bacterial cell has a basal level of AHL and, once the population density reaches a critical level, it triggers AHL-signaling which, in turn, initiates the expression of particular virulence genes.
- N-(3-oxohexanoyl)-[acyl-carrier-protein] and hexanoyl-[acyl-carrier-protein] are the best substrates.
- The fatty-acyl substrate is derived from fatty-acid biosynthesis through acyl-[acyl-carrier-protein] rather than from fatty-acid degradation through acyl-CoA.
- S-Adenosyl-L-methionine cannot be replaced by methionine, S-adenosylhomocysteine, homoserine or homoserine lactone.

Swiss-Prot proteins (32 in 30 organisms):
- Acinetobacter baumannii: abaI (B0FLN1)
- Acinetobacter nosocomialis: anoI (A0A0A7XNA3)
- Aeromonas hydrophila: ahyI (Q44058)
- Aeromonas salmonicida: asaI (P70774)
- Agrobacterium fabrum (strain C58 / ATCC 33970) (Agrobacterium tumefaciens (strain C58)): traI (P33907)
- Agrobacterium tumefaciens: traI (P33904)
- Aliivibrio fischeri (Vibrio fischeri): luxI (P12747)
- Aliivibrio fischeri (strain ATCC 700601 / ES114) (Vibrio fischeri): luxI (P35328)
- Dickeya chrysanthemi (Pectobacterium chrysanthemi) (Erwinia chrysanthemi): echI (Q46968)
- Dickeya dadantii (strain 3937) (Erwinia chrysanthemi (strain 3937)): expI (Q47187)
- Enterobacter agglomerans (Erwinia herbicola) (Pantoea agglomerans): eagI (P33881)
- Pantoea stewartii subsp. stewartii (Erwinia stewartii): esaI (P54656)
- Pectobacterium carotovorum subsp. carotovorum (Erwinia carotovora subsp. carotovora): carI (P33880)
- Pectobacterium parmentieri: expI (P33882)
- Pseudomonas aeruginosa (strain ATCC 15692 / DSM 22644 / CIP 104116 / JCM 14847 / LMG 12228 / 1C / PRS 101 / PAO1): lasI (P33883), rhlI (P54291)
- Pseudomonas amygdali pv. tabaci (Pseudomonas syringae pv. tabaci): psyI (P52990)
- Pseudomonas chlororaphis (Pseudomonas aureofaciens): phzI (Q51522)
- Pseudomonas fluorescens: phzI (Q51785)
- Ralstonia nicotianae (strain ATCC BAA-1114 / GMI1000) (Ralstonia solanacearum): solI (P58584)
- Ralstonia solanacearum (Pseudomonas solanacearum): solI (O30920)
- Rhizobium etli: raiI (O54451)
- Serratia liquefaciens: swrI (P52989)
- Sinorhizobium fredii (strain NBRC 101917 / NGR234): traI (P55394)
- Vibrio anguillarum (Listonella anguillarum): vanI (P74945), vanM (Q9FDA3)
- Vibrio atlanticus (strain LGP32) (Vibrio splendidus (strain Mel32)): luxM (B7VQM9)
- Vibrio campbellii (strain ATCC BAA-1116): luxM (A7MRY3)
- Vibrio harveyi (Beneckea harveyi): luxM (P54298)
- Vibrio parahaemolyticus serotype O3:K6 (strain RIMD 2210633): opaM (Q87NA8)
- Yersinia enterocolitica: yenI (P52988)
- Yersinia ruckeri: yukI (O87970)
